linderalactone
Mus musculus, Comparative Toxicogenomics Database, MeSH C477965

Linderalactone results in decreased expression of protein:
- Keap1 (PMID 37741124)
- Vegfa (PMID 32173479)

Linderalactone results in increased cleavage of protein:
- Casp3 (PMID 30503550)

Interactions in context:
- linderalactone inhibits the reaction [Streptozocin results in increased expression of ATF6 protein] (PMID 37757635)
- linderalactone inhibits the reaction [Glucose results in decreased expression of BCL2 protein] (PMID 37757635)
- linderalactone inhibits the reaction [Streptozocin results in decreased expression of BCL2 protein] (PMID 37757635)
- linderalactone inhibits the reaction [Glucose results in increased cleavage of CASP3 protein] (PMID 37757635)
- linderalactone inhibits the reaction [Streptozocin results in increased cleavage of CASP3 protein] (PMID 37757635)
- linderalactone inhibits the reaction [Lipopolysaccharides results in increased phosphorylation of CHUK protein] (PMID 37741124)
- Mercaptoethanol inhibits the reaction [linderalactone inhibits the reaction [Lipopolysaccharides results in increased phosphorylation of CHUK protein]] (PMID 37741124)
- linderalactone inhibits the reaction [Streptozocin results in increased expression of DDIT3 protein] (PMID 37757635)
- linderalactone promotes the reaction [[Lipopolysaccharides co-treated with Curcumin] results in increased expression of HMOX1 protein] (PMID 37741124)
- linderalactone inhibits the reaction [Lipopolysaccharides results in increased expression of IL1B mRNA] (PMID 37741124)
- linderalactone inhibits the reaction [Lipopolysaccharides results in increased expression of IL6 mRNA] (PMID 37741124)
- linderalactone inhibits the reaction [Lipopolysaccharides results in increased secretion of IL6 protein] (PMID 37741124)
- linderalactone inhibits the reaction [Streptozocin results in increased expression of IL6 mRNA] (PMID 37757635)
- linderalactone inhibits the reaction [Streptozocin results in increased phosphorylation of MAPK1 protein] (PMID 37757635)
- linderalactone inhibits the reaction [Streptozocin results in increased phosphorylation of MAPK3 protein] (PMID 37757635)
- linderalactone inhibits the reaction [Streptozocin results in increased phosphorylation of MAPK8 protein] (PMID 37757635)
- linderalactone inhibits the reaction [Lipopolysaccharides results in increased activity of MPO protein] (PMID 37741124)
- linderalactone promotes the reaction [Lipopolysaccharides results in increased expression of NFE2L2 protein] (PMID 37741124)
- linderalactone inhibits the reaction [Lipopolysaccharides results in increased phosphorylation of and results in increased degradation of NFKBIA protein] (PMID 37741124)
- Mercaptoethanol inhibits the reaction [linderalactone inhibits the reaction [Lipopolysaccharides results in increased phosphorylation of and results in increased degradation of NFKBIA protein]] (PMID 37741124)
- linderalactone inhibits the reaction [Lipopolysaccharides results in increased expression of NOS2 mRNA] (PMID 37741124)
- linderalactone inhibits the reaction [Lipopolysaccharides results in increased expression of NOS2 protein] (PMID 37741124)
- linderalactone inhibits the reaction [Streptozocin results in increased expression of NPPA mRNA] (PMID 37757635)
- linderalactone inhibits the reaction [Streptozocin results in increased expression of NPPB mRNA] (PMID 37757635)
- linderalactone inhibits the reaction [Lipopolysaccharides results in increased expression of PTGS2 mRNA] (PMID 37741124)
- linderalactone inhibits the reaction [Lipopolysaccharides results in increased expression of PTGS2 protein] (PMID 37741124)
- linderalactone inhibits the reaction [Lipopolysaccharides affects the localization of RELA protein] (PMID 37741124)
- linderalactone inhibits the reaction [Streptozocin results in increased expression of TGFB1 mRNA] (PMID 37757635)
- linderalactone inhibits the reaction [Lipopolysaccharides results in increased expression of TNF mRNA] (PMID 37741124)
- linderalactone inhibits the reaction [Lipopolysaccharides results in increased secretion of TNF protein] (PMID 37741124)
- linderalactone inhibits the reaction [Streptozocin results in increased expression of TNF mRNA] (PMID 37757635)

Effects on cell and tissue processes:
- linderalactone results in increased negative regulation of angiogenesis, in Blood Vessels (PMID 32173479)
- linderalactone inhibits the reaction [VEGFA protein results in increased positive regulation of angiogenesis] (PMID 32173479)
- linderalactone results in increased positive regulation of apoptotic process, in Breast, MDA-MB-231 Cells (PMID 26707189)
- linderalactone inhibits the reaction [Lipopolysaccharides results in increased positive regulation of cytokine production involved in inflammatory response], in Serum (PMID 37741124)
- Dithiothreitol inhibits the reaction [linderalactone inhibits the reaction [[Lipopolysaccharides results in increased positive regulation of nitric oxide biosynthetic process] which results in increased abundance of Nitric Oxide]], in RAW 264.7 Cells (PMID 37741124)
- linderalactone inhibits the reaction [[Lipopolysaccharides results in increased positive regulation of nitric oxide biosynthetic process] which results in increased abundance of Nitric Oxide], in RAW 264.7 Cells (PMID 37741124)
- linderalactone inhibits the reaction [[Lipopolysaccharides results in increased positive regulation of nitric oxide biosynthetic process] which results in increased abundance of Nitric Oxide], in Bone Marrow, Macrophages, Cells, Cultured (PMID 37741124)
- Mercaptoethanol inhibits the reaction [linderalactone inhibits the reaction [[Lipopolysaccharides results in increased positive regulation of nitric oxide biosynthetic process] which results in increased abundance of Nitric Oxide]], in RAW 264.7 Cells (PMID 37741124)
- linderalactone inhibits the reaction [[Lipopolysaccharides results in increased positive regulation of prostaglandin biosynthetic process] which results in increased abundance of Dinoprostone], in RAW 264.7 Cells (PMID 37741124)
- linderalactone inhibits the reaction [[Lipopolysaccharides results in increased positive regulation of prostaglandin biosynthetic process] which results in increased abundance of Dinoprostone], in Bone Marrow, Macrophages, Cells, Cultured (PMID 37741124)
- linderalactone inhibits the reaction [Streptozocin results in increased production of molecular mediator involved in inflammatory response], in Heart (PMID 37757635)
